Gluconeogenesis in Shigella flexneri

Class: Carbohydrate biosynthesis

Member: Fructose-1,6-bisphosphatase class 1, gene fbp (SF4258), UniProt P0A995, EC 3.1.3.11
  beta-D-fructose 1,6-bisphosphate + H2O = beta-D-fructose 6-phosphate + phosphate [RHEA:11064]
  Cofactors: Mg(2+)
  Location: Cytoplasm
  Evidence for the pathway: by sequence model
Member: Fructose-1,6-bisphosphatase class 2, gene glpX (SF4003), UniProt P0A9D1, EC 3.1.3.11
  beta-D-fructose 1,6-bisphosphate + H2O = beta-D-fructose 6-phosphate + phosphate [RHEA:11064]
  Cofactors: Mn(2+)
  Location: Cytoplasm
  Function: Catalyzes the hydrolysis of fructose 1,6-bisphosphate to fructose 6-phosphate.
Member: Phosphoenolpyruvate carboxykinase (ATP), gene pckA (SF3422), UniProt Q83J96, EC 4.1.1.49
  oxaloacetate + ATP = phosphoenolpyruvate + ADP + CO2 [RHEA:18617]
  Cofactors: Mn(2+)
  Location: Cytoplasm
  Function: Involved in the gluconeogenesis. Catalyzes the conversion of oxaloacetate (OAA) to phosphoenolpyruvate (PEP) through direct phosphoryl transfer between the nucleoside triphosphate and OAA.
  Evidence for the pathway: by sequence model
Member: Glucose-6-phosphate isomerase, gene pgi (SF4180), UniProt Q83IN9, EC 5.3.1.9
  alpha-D-glucose 6-phosphate = beta-D-fructose 6-phosphate [RHEA:11816]
  Location: Cytoplasm
  Function: Catalyzes the reversible isomerization of glucose-6-phosphate to fructose-6-phosphate.
  Evidence for the pathway: by sequence model
Member: Triosephosphate isomerase, gene tpiA (SF3997), UniProt P0A861, EC 5.3.1.1
  D-glyceraldehyde 3-phosphate = dihydroxyacetone phosphate [RHEA:18585]
  Location: Cytoplasm
  Evidence for the pathway: by sequence model
